Relations of Homo sapiens CNBP in Comparative Toxicogenomics Database, through Pathway Commons
This database curates links between chemicals and genes. Its gene-to-gene pairs are inferred by rule, often only because both genes are linked to the same chemical, so the cited papers may not show a direct effect.

CNBP has its expression controlled by INS [PMID 28628672].
CNBP has its state changed by AQP7 [PMID 11972053, 32406909]; AQP9 [PMID 11972053, 19341753, 32406909]; AS3MT [PMID 28537708, 32406909]; CTSL [PMID 23968587, 32406909]; GSTO1 [PMID 16930657, 32406909]; OGA; PNP [PMID 12928150, 19248796, 32406909]; SLCO1B1 [PMID 16479312, 32406909].
CNBP is affected by 17beta-estradiol [PMID 12154049]; 3-isobutyl-1-methyl-7H-xanthine [PMID 28628672]; Arsenic Trioxide [PMID 20458559]; Delta(9)-tetrahydrocannabinol [PMID 18454173, 29408467]; Gold [PMID 25523186]; Resveratrol [PMID 12154049]; Zinc deficiency [PMID 15226459, 18593933]; afimoxifene [PMID 12154049]; all-trans-retinoic acid [PMID 17218384, 33167477]; antimonite [PMID 32076005]; arsenite(3-) [PMID 32076005, 32406909]; benzo[a]pyrene [PMID 26238291, 33278487]; bis(2-ethylhexyl) phthalate [PMID 31163220]; bisphenol A [PMID 28628672]; bisphenol F [PMID 28628672, 34186270]; carbamazepine [PMID 25979313]; dexamethasone [PMID 28628672]; dicrotophos [PMID 28302478]; doxorubicin [PMID 29803840]; enzyme inhibitor [PMID 23301498]; fulvestrant [PMID 12154049]; geraniol [PMID 27683099]; indometacin [PMID 28628672]; ivermectin [PMID 32959892]; ozone [PMID 35430440].
CNBP is affected by phenobarbital [PMID 19159669, 23091169]; raloxifene hydrochloride [PMID 12154049]; ribonucleotide; sunitinib [PMID 31533062]; valproic acid [PMID 21427059, 23179753, 25979313]; vorinostat [PMID 17593366]; zinc sulfate [PMID 15226459].
CNBP is in a complex with G3BP1.